# F-actin capping protein complex, CAPZA2 variant
Organism: Homo sapiens
Complex Portal accession: CPX-8696
Assembly: Heterodimer

Caps the barbed end of the actin filament in a Ca(2+)-independent manner thereby blocking the exchange of subunits at these ends. The complex is an essential component for the reconstitution of movement powered by actin polymerization and is important for actin assembly and cell motility.

Properties: Mushroom-shaped, where the mushroom head binds the barbed end flattening the conformation of the complex, as the distal ends of the head movie upwards toward the barbed end, and resulting in the reorientation of two long, pseudo-symmetric helices of CAPZA1 (Glu-221 to Arg-259) and CAPZB (His-209 to Leu-243) that run along the barbed-end interface.

Gene Ontology: F-actin capping protein complex (GO:0008290); actin cytoskeleton (GO:0015629); barbed-end actin filament capping (GO:0051016); actin filament binding (GO:0051015)

Components:
CAPZA2 (F-actin-capping protein subunit alpha-2, UniProt P47755), 1 copy
CAPZB (F-actin-capping protein subunit beta, UniProt P47756), 1 copy

Reactome: R-HSA-8982304
Evidence: biological system reconstruction evidence based on paralogy evidence used in manual assertion (ECO:0005546)
References: PMID 37228182, PMID 25207437